Caption: TG2 roles in the tumour microenvironment (TME). (A) Schematic representation of the tumour microenvironment (TME) showing the presence of resident and infiltrated cellular constituents and extracellular matrix (ECM) components. Cancer, stroma, and immune system constantly interact, and within this complex system TG2 plays a role in multiple pathways and responses. Subfigures B-E are magnifications of the indicated areas within the TME. (B) TG2 is linked to adipocyte and fibroblast phenotype. Upregulation of cancer-derived TG2 may inhibit adipogenesis by cross-linking of proliferative-activated receptor y (PPARγ) along with other events, such as the re-activation of WNT canonical pathway. The TGF-β/TG2 link is associated with the activation of fibroblasts to a de-differentiated, contractile cancer-associated fibroblast (CAF) phenotype. Increased stromal stiffening enhances integrin activation and signalling through pathways such as YAP/TAZ which can further regulate TG2 expression. (C) TG2 in chemoresistance, apoptosis, and replicative immortality. Chemotherapeutics induce apoptosis in sensitive cancer cells, but in chemoresistant cells several mechanisms are activated to contrast death. A hypoxic-induced loop between HIF/TG2/NF-κB is responsible for apoptotic resistance in cancer cells. Increased expression of TG2 promotes chemoresistance and survival in cancer cells through several pathways but also through the binding with integrins and the activation of FAK signalling. TG2 increases CD44+ activation, leading to the high proliferative and chemo-resistant cancer stem cell (CSC) phenotype. (D) TG2 cross-linking activity contributes to TME stiffening of the primary and metastatic sites. TG2 linked to fibronectin (FN) upon HSPG/SDC4 release from fibroblasts and macrophages in the extracellular space activates its cross-linking activity, remodelling the ECM and contributing to cancer cells migration and fibrosis. Cancer-derived extracellular vesicles (EVs) express TG2/FN on their membranes and alter the metastatic niche through paracrine signalling. (E) TG2 is linked to cancer invasive behaviour. The reciprocal relationship between TGF-β and TG2 mediates epithelial-to-mesenchymal transition (EMT) in cancer cells, leading to enhanced migration, which is also increased by the binding TG2/Fn/integrins and the following adhesion to the ECM. Increased cell contractility is promoted by downstream signalling of TG2/Fn/integrins binding, such as the inhibition of EGFR activity through FAK signalling. The balance between TG2 enzymatic activity on laminin/nidogen complexes and upregulation of matrix metalloproteinases (MMPs) by cancer cells contributes to basement membrane (BM) integrity, and thus invasive potential.
Paper: The Biological and Biomechanical Role of Transglutaminase-2 in the Tumour Microenvironment. Robert Tempest, et al. Cancers (Basel). 2021 Jun;13(11):2788. PMC8199963, F1
Pathway figure: Biological and Biomechanical Role of Transglutaminase-2 in the Tumour Microenvironment
